Organism: Pyrococcus horikoshii (strain ATCC 700860 / DSM 12428 / JCM 9974 / NBRC 100139 / OT-3)

Sub-pathway: L-homocysteine from S-adenosyl-L-homocysteine
Step 1 of 1: Adenosylhomocysteinase, gene ahcY (PH0540), UniProt O58275, EC 3.13.2.1
  S-adenosyl-L-homocysteine + H2O = L-homocysteine + adenosine [RHEA:21708]
  Cofactors: NAD(+)
  Location: Cytoplasm
  Evidence for the pathway: by sequence model

Pathway: L-homocysteine biosynthesis (amino-acid biosynthesis) in Pyrococcus horikoshii (strain ATCC 700860 / DSM 12428 / JCM 9974 / NBRC 100139 / OT-3).
